Pathway: NAD(+) biosynthesis
Organism: Mycoplasmoides genitalium (strain ATCC 33530 / DSM 19775 / NCTC 10195 / G37) (Mycoplasma genitalium)

Class: Cofactor biosynthesis

Sub-pathway: deamido-NAD(+) from nicotinate D-ribonucleotide
Step 1 of 1: Probable nicotinate-nucleotide adenylyltransferase/Ap4A hydrolase, gene MG240, UniProt P47482, EC 2.7.7.18, 3.6.1.41
  nicotinate beta-D-ribonucleotide + ATP + H(+) = deamido-NAD(+) + diphosphate [RHEA:22860]
  P(1),P(4)-bis(5'-adenosyl) tetraphosphate + H2O = 2 ADP + 2 H(+) [RHEA:24252]
  Function: Catalyzes the reversible adenylation of nicotinate mononucleotide (NaMN) to nicotinic acid adenine dinucleotide (NaAD).
  Function: Hydrolyzes diadenosine 5',5'''-P1,P4-tetraphosphate (Ap4A) to yield ADP.
  Evidence for the pathway: by similarity

Sub-pathway: NAD(+) from deamido-NAD(+) (ammonia route)
Step 1 of 1: NH(3)-dependent NAD(+) synthetase, gene nadE (MG383), UniProt P47623, EC 6.3.1.5
  deamido-NAD(+) + NH4(+) + ATP = AMP + diphosphate + NAD(+) + H(+) [RHEA:21188]
  Evidence for the pathway: by sequence model

Sub-pathway: nicotinamide D-ribonucleotide from 5-phospho-alpha-D-ribose 1-diphosphate and nicotinamide
Step 1 of 1: Nicotinamide phosphoribosyltransferase, gene MG037, UniProt P47283, EC 2.4.2.12
  beta-nicotinamide D-ribonucleotide + diphosphate = 5-phospho-alpha-D-ribose 1-diphosphate + nicotinamide + H(+) [RHEA:16149]
  Function: Catalyzes the condensation of nicotinamide with 5-phosphoribosyl-1-pyrophosphate to yield nicotinamide mononucleotide, an intermediate in the biosynthesis of NAD.
  Evidence for the pathway: by similarity
